LRRC47: innate immunity interactions
Curated in InnateDB. Organism: Homo sapiens.

LRRC47 interacts with ELAVL1 (physical association; LRRC47 rna). anti bait coimmunoprecipitation, epithelial cell, cervical cancer cell line, PMID 19322201